Automatic matches of the figure's words to Homo sapiens gene names (unchecked): CDH2, PDK1, AKT2, PDK2, MTOR, CDK9, NFATC3, CTNNB1

Caption: Regulation of the late myogenic transcriptional program by the kinome. The figure shows the mechanisms by which the kinases described in the text coordinate myoblast cell cycle exit, myoblast differentiation, myocyte fusion and myotube hypertrophy. Cell-cell contact and N-cadherin ligation, in conjunction with transforming growth factor-β-activated kinase 1 (TAK1) and MAP kinase kinase 3/6 (MKK), activate p38α. p38α induces cell cycle exit and differentiation through the phosphorylation of MEF2 and E47 that together with MyoD form part of an active myogenic transcriptional complex. A subunit of this complex is RNA polymerase II (RNA Pol II), which is phosphorylated and activated by cyclin-dependent kinase 9 (CDK9). Akt2, in response to IGF stimulation, phosphorylates the transcriptional coactivator and histone acetyltransferase p300, which is part of the same myogenic transcriptional complex. Activation of the Akt2 pathway promotes differentiation and hypertrophy by several other mechanisms as well. Akt2 phosphorylates and inactivates the FoxO family of transcription factors, whose activities are inhibitory to differentiation and hypertrophy. Phosphorylation of the mammalian target of rapamycin (mTOR) by Akt2 encourages protein synthesis/hypertrophy, partly through mTOR's phosphorylation and activation of the ribosomal protein S6 kinase 1 (S6K). Akt2 can also phosphorylate and inhibit glycogen synthase kinase 3β (GSK3). When active, GSK3 inhibits differentiation and hypertrophy through phosphorylation and cytoplasmic sequestration of NFATC3. Phosphorylation of β-catenin by GSK3 similarly prevents its nuclear accumulation and ability to activate the TCF/LEF family of transcription factors. Finally, activation of extracellular signal-regulated kinase 2 (ERK2) by an unknown stimulus promotes cell fusion through the phosphorylation and nuclear accumulation of NFAT3 via the 90-kDa ribosomal S6 kinase 2 (RSK2).
Paper: The myogenic kinome: protein kinases critical to mammalian skeletal myogenesis. James DR Knight, et al. Skelet Muscle. 2011;1:29-29. PMC3180440, F3
Pathway figure: Regulation of the late myogenic transcriptional program by the kinome
